Diagram demonstrating sites of interference by various small molecule agents or genetic ablation of enzymes engaged in ceramide and sphingolipid synthesis pathway
On ceramides, other sphingolipids and impaired glucose homeostasis. Philip J. Larsen, et al. Mol Metab. 2014 Jun;3(3):252-260. PMC3986510, Figure 4

Diagram demonstrating sites of interference by various small molecule agents or genetic ablation of enzymes engaged in ceramide and sphingolipid synthesis pathway. The shown pharmacological/genetic interferences lead to improved insulin action in several preclinical animal models of diabetes. Myriocin and partial ablation of SPT1 leads to marked decrease of ceramide content in metabolically active tissues with resulting improvement of whole body insulin sensitivity. The glycosphingolipid synthesis inhibitors, ANP-DMN and Genz-123346 markedly decrease formation of several complex sphingolipids and improve whole body glucose tolerance. Similar effects are seen in GM3 synthase KO mice.

Candidate Homo sapiens genes, from OCR of the figure and alias matching: CERS1, CERS6, CERS5, CERS3, CERS2, CERS4
